# myristoyl-CoA(4-)
Type: small molecule
Organism: Homo sapiens
Identifier: CHEBI:57385

Curated causal relations that act on it:
Trifunctional enzyme (complex: HADHA, HADHB) up-regulates the quantity of myristoyl-CoA(4-) (small molecule) by chemical modification.
  Evidence (PMID 29551309; Homo sapiens): The second step in the β-oxidation of fatty acids is the hydration of the trans-double bond to generate a 3-l-hydroxyacyl-coA ester, catalyzed by enoyl-coA hydratase. In the third step, 3-l-hydroxyacyl-coA dehydrogenase catalyzes the oxidation of the 3-l-hydroxyacyl-coA ester to a 3-ketoacyl-coA intermediate while NADH is generated from NAD+. The fourth and final step is the thiolytic cleavage of the chain by a ketothiolase, generating acetyl-coA and a fatty-acyl-coA two carbon atoms shorter. This shortened acyl-coA ester may start again the oxidation cycle. (Fig. 3) In humans, a single enzyme catalyzes the three last steps in the β-oxidation of long-chain fatty acids, the mitochondrial trifunctional protein (MTP) complex

3-oxopalmitoyl-CoA (small molecule) up-regulates the quantity of myristoyl-CoA(4-) (small molecule) as its precursor.
  Evidence (PMID 29551309; Homo sapiens): The second step in the β-oxidation of fatty acids is the hydration of the trans-double bond to generate a 3-l-hydroxyacyl-coA ester, catalyzed by enoyl-coA hydratase. In the third step, 3-l-hydroxyacyl-coA dehydrogenase catalyzes the oxidation of the 3-l-hydroxyacyl-coA ester to a 3-ketoacyl-coA intermediate while NADH is generated from NAD+. The fourth and final step is the thiolytic cleavage of the chain by a ketothiolase, generating acetyl-coA and a fatty-acyl-coA two carbon atoms shorter. This shortened acyl-coA ester may start again the oxidation cycle. (Fig. 3) In humans, a single enzyme catalyzes the three last steps in the β-oxidation of long-chain fatty acids, the mitochondrial trifunctional protein (MTP) complex

ACADL (Long-chain specific acyl-CoA dehydrogenase, mitochondrial) down-regulates the quantity of myristoyl-CoA(4-) (small molecule) by chemical modification.
  Evidence (PMID 18227065; Homo sapiens): Very-long-chain acyl-CoA dehydrogenase (VLCAD) is a member of the family of acyl-CoA dehydrogenases (ACADs). Very-long-chain acyl-CoA dehydrogenase (VLCAD)3 is one of five acyl-CoA dehydrogenases (ACADs) that catalyze the initial, rate-limiting step of mitochondrial fatty acid β-oxidation, with distinct but overlapping fatty acyl chain-length specificities.When myristoyl-CoA was added, the yellow enzyme solution turned colorless, indicating that the enzyme flavin was reduced by the substrate.